Reaction: O2 + Maltose <-> Unknown + H2O2 (SABIO-RK)

Phanerochaete chrysosporium: pyranose oxidase (EC 1.1.3.10).
  - Maltose + O2 => Unknown + H2O2; rate law Ping Pong Bi Bi; pH 8, 25 °C; Km(Maltose) 0.257 ± 0.01 M, kcat/Km(Maltose) 400 ± 10 M^-1 s^-1, concentration(O2) 0.00107 M, kcat 101.3 ± 1.2 s^-1
Phanerochaete chrysosporium: glucose oxidase (EC 1.1.3.4). Source: Purification and characterization of glucose oxidase from ligninolytic cultures of Phanerochaete chrysosporium (PMID 3957868).
  - O2 + Maltose => H2O2 + Unknown; tissue mycelium; rate law Michaelis-Menten; pH 4.5, 37 °C; Km(Maltose) 0.0555 M, Vmax/Km(Maltose) 0.0003 s^-1, Vmax 1.667e-05 M s^-1